A drug

Properties
* Formula: C16H28N2O4
* Exact mass: 312.2049
* Mol weight: 312.40

Efficacy
* Antiviral, Neuraminidase inhibitor

Targets
* Influenza A/B virus neuraminidase

Pathways of the targets
* Viral genome structure (ko03230)
* Influenza A (ko05164)

Class
* Antiviral
* DG03029  Anti-influenza virus agent
* DG02842  Neuraminidase inhibitor

This drug is Oseltamivir (INN).
KEGG drug D08306
Also called: Agucort (TN)

Classification
* Anatomical Therapeutic Chemical (ATC) classification > J ANTIINFECTIVES FOR SYSTEMIC USE > J05 ANTIVIRALS FOR SYSTEMIC USE > J05A DIRECT ACTING ANTIVIRALS > J05AH Neuraminidase inhibitors > J05AH02 Oseltamivir
* Drug groups > Antiviral > DG03029  Anti-influenza virus agent > DG02842  Neuraminidase inhibitor > DG00665  Oseltamivir
* Antimicrobials > Antivirals > Virus release inhibitor > Neuraminidase inhibitor

Comment
* Same as: C08092
* ATC code: J05AH02
* Chemical structure group: DG00665
* Product (DG00665): D00900<JP/US>

Cross-references
* CAS: 196618-13-0
* PubChem: 96024993
* ChEBI: 7798
* LigandBox: D08306
* J-GLOBAL: J871.765F
